Purine and Pyrimidine Biosynthesis in Thermotoga maritima MSB8
Subsystem of Published model T_Maritima, a genome-scale metabolic model of Thermotoga maritima MSB8. It holds 14 reactions and 15 genes.
The model file names no subsystems; reactions are grouped by the subsystem or pathway that their identifiers have in BiGG, VMH, KEGG or MetaCyc, so a group may be only a fragment of its pathway.

- (S)-2-[5-Amino-1-(5-phospho-D-ribosyl)imidazole-4-carboxamido]succinate <-> 5-Amino-1-(5-Phospho-D-ribosyl)imidazole-4-carboxamide + Fumarate in the cytoplasm. adenylosuccinate lyase (EC 4.3.2.2), encoded by TM_1095.
- N6-(1,2-Dicarboxyethyl)-AMP <-> AMP + Fumarate in the cytoplasm. adenylsuccinate lyase (EC 4.3.2.2), encoded by TM_1095.
- L-Aspartate + GTP + IMP -> N6-(1,2-Dicarboxyethyl)-AMP + GDP + 2 H+ + Phosphate in the cytoplasm. adenylosuccinate synthase (EC 6.3.4.4), encoded by TM_1096.
- L-Aspartate + Carbamoyl phosphate -> N-Carbamoyl-L-aspartate + H+ + Phosphate in the cytoplasm. aspartate carbamoyltransferase (EC 2.1.3.2), encoded by TM_1642.
- (S)-Dihydroorotate + H2O <-> N-Carbamoyl-L-aspartate + H+ in the cytoplasm. dihydroorotase (EC 3.5.2.3), encoded by TM_0335.
- ATP + L-Glutamine + H2O + UTP -> ADP + CTP + L-Glutamate + 2 H+ + Phosphate in the cytoplasm. CTP synthase (glutamine) (EC 6.3.4.2), encoded by TM_0803.
- H2O + IMP <-> 5-Formamido-1-(5-phospho-D-ribosyl)imidazole-4-carboxamide in the cytoplasm. IMP cyclohydrolase (EC 2.1.2.3, 3.5.4.10), encoded by TM_1249.
- H2O + IMP + NAD+ -> H+ + NADH + Xanthosine 5'-phosphate in the cytoplasm. IMP dehydrogenase (EC 1.1.1.205), encoded by TM_1347.
- ATP + L-Glutamine + H2O + Xanthosine 5'-phosphate -> AMP + L-Glutamate + GMP + 2 H+ + Diphosphate in the cytoplasm. GMP synthase (EC 6.3.5.2), encoded by TM_1820.
- H+ + Orotidine 5'-phosphate -> CO2 + UMP in the cytoplasm. orotidine-5'-phosphate decarboxylase (EC 4.1.1.23), encoded by TM_0332.
- Orotidine 5'-phosphate + Diphosphate <-> Orotate + 5-Phospho-alpha-D-ribose 1-diphosphate in the cytoplasm. orotate phosphoribosyltransferase (EC 2.4.2.10), encoded by TM_0331.
- L-Glutamine + H2O + 5-Phospho-alpha-D-ribose 1-diphosphate -> L-Glutamate + Diphosphate + 5-Phospho-beta-D-ribosylamine in the cytoplasm. glutamine phosphoribosyldiphosphate amidotransferase (EC 2.4.2.14), encoded by TM_1247.
- ATP + N2-Formyl-N1-(5-phospho-D-ribosyl)glycinamide + L-Glutamine + H2O -> ADP + 2-(Formamido)-N1-(5-phospho-D-ribosyl)acetamidine + L-Glutamate + H+ + Phosphate in the cytoplasm. phosphoribosylformylglycinamidine synthase (EC 6.3.5.3), encoded by TM_1246 and TM_1245 and TM_1244.
- ATP + 2-(Formamido)-N1-(5-phospho-D-ribosyl)acetamidine -> ADP + 5-amino-1-(5-phospho-D-ribosyl)imidazole + 2 H+ + Phosphate in the cytoplasm. phosphoribosylaminoimidazole synthase (EC 6.3.3.1), encoded by TM_1251.

Genes: TM_1095, TM_1096, TM_1642, TM_0803, TM_0335, TM_1247, TM_1820, TM_1249, TM_1347, TM_0332, TM_0331, TM_1251, TM_1246, TM_1245, TM_1244